MNXR155215: Ceramide transport protein(plasmodium)

Reaction: N-(octadecanoyl)-sphing-4-enine (MNXM1092733) [side 1] = N-(octadecanoyl)-sphing-4-enine (MNXM1092733) [side 2]
Mass and charge balanced. Transport between compartments.

The same reaction in each source database:
- BiGG CERpfT1gt_18_1_18_0 (Ceramide transport protein(plasmodium)): N-(octadecanoyl)-sphing-4-enine [cytosol] = N-(octadecanoyl)-sphing-4-enine [Golgi]
